UNC13A mutation
KEGG variant 23025v1, Homo sapiens
Type: Loss of function
Gene: UNC13A  protein unc-13 homolog A isoform 1

Variations:
mutations; OmimVar: 609894

Networks:
Cytoskeleton in neurons (nt06541)

Diseases:
Neurodevelopmental disorder with hypotonia, epilepsy, and absent speech (H03026)
Intellectual development disorder with seizures and dysmorphic facies (H03028)

References:
Asadollahi R et al. Pathogenic UNC13A variants cause a neurodevelopmental syndrome by impairing synaptic function. Nat Genet 57:2691-2704 (2025) doi:10.1038/s41588-025-02361-5
Engel AG et al. Loss of MUNC13-1 function causes microcephaly, cortical hyperexcitability, and fatal myasthenia. Neurol Genet 2:e105 (2016) doi:10.1212/NXG.0000000000000105
